Curated chemical-gene interactions, Comparative Toxicogenomics Database
Organism: Homo sapiens

The compound results in increased activity of protein:
- CYP3A4 (PMID 31756459)

Interactions in context:
- [the compound results in increased activity of CYP3A4 protein] which results in increased metabolism of Midazolam (PMID 31756459)
- [[the compound results in increased activity of CYP3A4 protein] which results in increased metabolism of Midazolam] which results in increased chemical synthesis of 1-hydroxymethylmidazolam (PMID 31756459)
- the compound inhibits the reaction [PKM protein results in increased metabolism of Phosphoenolpyruvate] (PMID 25388478)

Effects on cell and tissue processes:
- the compound inhibits the reaction [[CYP3A4 protein results in increased metabolism of Dronedarone] which results in decreased cellular metabolic process], in Hep G2 Cells (PMID 31756459)

Compound: 6-hydroxyflavone (MeSH C529356)
